Pathway figure: Roadmap for the development and clinical translation of antifibrotic mRNA nanomedicinesKey considerations are organized into three domains
Paper: Unlocking the potential of mRNA nanomedicines for comprehensive fibrosis therapy. Yue Yang, et al. Mol Ther Nucleic Acids. 2026 Jun 16;37(2). PMC13090323, F5

Caption: Roadmap for the development and clinical translation of antifibrotic mRNA nanomedicinesKey considerations are organized into three domains. (A) Delivery system design, highlighting strategies to improve targeting accuracy and safety, including high-throughput screening approaches, stimuli-responsive control mechanisms, multimodal targeting, non-toxic and biodegradable carrier materials, low-immunogenic lipid components, and alternative RNA formats.201,202 (B) Therapeutic strategies, emphasizing combinatorial and co-delivery approaches with RNA interference (RNAi), small-molecule agents, CRISPR/sgRNA systems, proteins, and multi-mRNA formulations to enable coordinated pathway modulation. (C) Clinical translation, outlining factors critical for implementation, including scalable manufacturing, patient-compatible administration routes (e.g., inhalation, microneedle patches, subcutaneous micropumps), and evaluation of safety, durability, and accessibility.20
